Pathway figure: Within the intestinal lumen, the micellar solubilization of sterols facilitates movement through the diffusion barrier overlying the surface of the absorptive cells
Paper: Ezetimibe: Its Novel Effects on the Prevention and the Treatment of Cholesterol Gallstones and Nonalcoholic Fatty Liver Disease. Ornella de Bari, et al. J Lipids. 2012;2012:302847. PMC3216277, F1
Candidate Homo sapiens genes, from OCR of the figure and alias matching: HMGCR, ACAT2, MTTP, ABCG8, ABCG5, ACY1, TG

Caption: Within the intestinal lumen, the micellar solubilization of sterols facilitates movement through the diffusion barrier overlying the surface of the absorptive cells. In the presence of bile acids, large amounts of the sterol molecules are delivered to the aqueous-membrane interface so that their uptake rate is greatly increased. The Niemann-Pick C1-like 1 protein (NPC1L1), a newly identified sterol influx transporter, is located at the apical membrane of the enterocyte and may actively facilitate the uptake of cholesterol and plant sterols by promoting the passage of these molecules across the brush border membrane of the enterocyte. In contrast, ABCG5/G8 promote active efflux of cholesterol and plant sterols from the enterocyte into the intestinal lumen for excretion. The combined regulatory effects of NPC1L1 and ABCG5/G8 play a critical role in modulating the amount of cholesterol that reaches the lymph from the intestinal lumen. Ezetimibe may reduce cholesterol uptake by the enterocytes through the NPC1L1 pathway, possibly a transporter-facilitated mechanism. Absorbed cholesterol as well as some that is newly synthesized from acetate by 3-hydroxy-3-methylglutaryl-CoA reductase (HMGCR) within the enterocyte is esterified by acyl-CoA:cholesterol acyltransferase isoform 2 (ACAT2) to form cholesteryl esters. It is likely that fatty acids (FA) and monoacylglycerol (MG) could be taken up into enterocytes by facilitated transport. With the assistance of fatty acid binding protein 4 (FABP4), fatty acids and monoacylglycerol are transported into the smooth endoplasmic reticulum (SER) where they are used for the synthesis of diacylglycerol (DG) and then triacylglycerol (TG). Glucose is transported into the SER for the synthesis of phospholipids (PL) through the phosphatidic acid (PA) pathway (abbreviation: α-GP, α-glycerophosphate). All of these lipids participate in the formation of chylomicrons, a process which also requires the synthesis of apolipoprotein (APO)-B48 and the activity of microsomal triglyceride transfer protein (MTTP). As observed in lymph, the core of the secreted chylomicrons contains triglycerides and cholesteryl esters and the surface of the particles is a monolayer containing phospholipids, mainly phosphatidylcholine, unesterified cholesterol and apolipoproteins including APO-B48, APO-AI, and APO-AIV. Therefore, intestinal cholesterol absorption is a multistep process that is regulated by multiple genes. Reproduced with modifications and with permission from [].
